Curated chemical-gene interactions, Comparative Toxicogenomics Database
Organism: Homo sapiens

The compound results in decreased expression of mRNA:
- CYP19A1 (PMID 34311058)

The compound results in decreased expression of protein:
- CYP19A1 (PMID 34311058)

Interactions in context:
- the compound inhibits the reaction [[perfluorooctanoic acid co-treated with perfluorooctane sulfonic acid co-treated with Dichlorodiphenyl Dichloroethylene co-treated with 2,4,5,2',4',5'-hexachlorobiphenyl co-treated with Hexachlorobenzene] results in increased expression of HSD3B1 protein] (PMID 34311058)
- the compound inhibits the reaction [[perfluorooctanoic acid co-treated with perfluorooctane sulfonic acid co-treated with Dichlorodiphenyl Dichloroethylene co-treated with 2,4,5,2',4',5'-hexachlorobiphenyl co-treated with Hexachlorobenzene] results in decreased expression of SLC2A4 mRNA] (PMID 34311058)
- the compound inhibits the reaction [[perfluorooctanoic acid co-treated with perfluorooctane sulfonic acid co-treated with Dichlorodiphenyl Dichloroethylene co-treated with 2,4,5,2',4',5'-hexachlorobiphenyl co-treated with Hexachlorobenzene] results in decreased expression of SLC2A4 protein] (PMID 34311058)

Effects on cell and tissue processes:
- the compound inhibits the reaction [SNCA protein mutant form promotes the reaction [Paraquat results in increased cell death]], in Dopaminergic Neurons, Cell Line, Transformed (PMID 27324791)
- the compound inhibits the reaction [SNCA protein promotes the reaction [Paraquat results in increased cell death]], in Dopaminergic Neurons, Cell Line, Transformed (PMID 27324791)
- the compound inhibits the reaction [[Androstenedione affects estradiol secretion] which results in increased secretion of Estradiol], in Granulosa Cells, Cell Line, Transformed (PMID 34311058)

Compound: STF-31 (MeSH C000599307)
